A compound

Properties
Formula: (C12H20O10)n

Reactions
Sucrose + this compound <=> D-Fructose + this compound (R02120, EC 2.4.1.125, 2.4.1.5)
this compound + Amylose <=> this compound + Amylose (R02121, EC 2.4.1.2)
this compound <=> Isomaltose (R11309, EC 3.2.1.11)
Sucrose + this compound <=> D-Fructose + (1->6)-alpha-D-Glucan containing a (1->3)-alpha-D-glucose branch (R12349, EC 2.4.1.362)
Sucrose + this compound <=> D-Fructose + (1->6)-alpha-D-Glucan containing a (1->2)-alpha-D-glucose branch (R12528, EC 2.4.1.373)

Pathways
Starch and sucrose metabolism (map00500)
Metabolic pathways (map01100)

The compound described above: Dextran
KEGG compound C00372
Also called: 1,6-alpha-D-Glucan; (1,6-alpha-D-Glucosyl)n; (1,6-alpha-D-Glucosyl)n+1; (1,6-alpha-D-Glucosyl)m; (1,6-alpha-D-Glucosyl)m+1; Dextran 40; Dextran 70; Dextran 75

Comment
Same as: D00060 D06539 D06540 D06541 G10502

Cross-references
CAS: 9004-54-0
PubChem: 3662
ChEBI: 18269 52071
NIKKAJI: J946F
